MetaCyc pathway: acetylene degradation

5 reactions in ModelSEED biochemistry, ordered through shared intermediates.

1. rxn00225 | ATP:acetate phosphotransferase | ATP + Acetate <=> ADP + Acetylphosphate | EC 2.7.2.1, 2.7.2.15; dG'0 3.2 +/- 0.4 kcal/mol (openTECR)
2. rxn00173 | acetyl-CoA:phosphate acetyltransferase | Phosphate + Acetyl-CoA <=> CoA + Acetylphosphate | EC 2.3.1.8; dG'0 2.9 +/- 0.2 kcal/mol (openTECR)
3. rxn00543 | ethanol:NAD+ oxidoreductase | NAD + Ethanol <=> NADH + H+ + Acetaldehyde | EC 1.1.1.1, 1.1.1.71; dG'0 4.6 +/- 2.1 kcal/mol (openTECR)
4. rxn00171 | acetaldehyde:NAD+ oxidoreductase (CoA-acetylating) | NAD + CoA + Acetaldehyde <=> NADH + Acetyl-CoA + H+ | EC 1.2.1.10; dG'0 -4.9 +/- 0.6 kcal/mol (openTECR)
5. rxn03681 | acetaldehyde hydro-lyase | Acetaldehyde => H2O + Ethyne | EC 4.2.1.112

Classes: Pyruvate Fermentation to Ehanol; Fermentation to Acetate; Fermentation of Pyruvate; Fermentation to Short-Chain Fatty Acids; Fermentation to Alcohols; ; Carboxylate Degradation; Generation of Precursor Metabolite and Energy; Degradation/Utilization/Assimilation

Contains: acetaldehyde biosynthesis I; acetate and ATP formation from acetyl-CoA I; ethanol degradation I